Pathway figure: Mitochondria-mediated apoptotic signaling pathway by JNK and p38
Paper: Galectin-9 Induces Mitochondria-Mediated Apoptosis of Esophageal Cancer In Vitro and In Vivo in a Xenograft Mouse Model. Taiga Chiyo, et al. Int J Mol Sci. 2019 Jun;20(11):2634. PMC6600680, F7
Automatic matches of the figure's words to Homo sapiens gene names (unchecked): CASP3, BAD, CASP9, XIAP, BAX, HTRA2
Automatic matches of the figure's words to Mus musculus gene names (unchecked): Bad, Xiap, Bax, Htra2

Caption: Mitochondria-mediated apoptotic signaling pathway by JNK and p38. Activated JNK promotes the release of cytochrome c (Cyt C), Smac/Diablo (Smac), and HtrA2 from mitochondria via the Bid-Bax–dependent mechanism. Cyt C initiates the activation of the caspase-9–dependent caspase cascade. Smac and HtrA2 inhibit inhibitor of apoptosis protein (IAP) and promotes apoptosis. Furthermore, JNK phosphorylates Bad and its sequestering partner 14–3-3 and promotes Bad-mediated neutralization of Bcl2 family. JNK may also phosphorylate Bcl-2 and inhibit its anti-apoptotic activity. Both JNK and p38 MAPK (p38) inhibit Bcl-2 by phosphorylating Bim. In addition, the activated JNK translocates to the nucleus and activates transcription factors. JNK may promote apoptosis by increasing the expression of pro-apoptotic genes.
